Organism: Bos taurus
Type: enzyme
EC: 3.4.11.18
General function: Translation, ribosomal structure and biogenesis
Specific function: Removes the amino-terminal methionine from nascent proteins

Associated metabolites
Cobalt; Iron; L-Methionine; Zinc; Manganese

Protein: Methionine aminopeptidase 2 (gene METAP2, UniProt Q3ZC89, BMDBP00797)